Reaction: CO2 + (E)-7-(methylsulfanyl)heptanal oxime + H2O = H(+) + N,N-dihydroxy-L-tetrahomomethionine
Mass and charge balanced.

The same reaction in each source database:
- MetaCyc: N, N-dihydroxy-tetrahomomethionine + H+ = (E)-7-(methyltsulfanyl)heptanal oxime + H2O + CO2
- Rhea: N,N-dihydroxy-L-tetrahomomethionine + H(+) = (E)-7-(methylsulfanyl)heptanal oxime + CO2 + H2O
- ModelSEED: H+ + N, N-dihydroxy-tetrahomomethionine = H2O + CO2 + 7-Methylthioheptanaldoxime

Names: RXN-13025.c
EC numbers: 1.14.13.-
Source identifiers: MetaCyc RXN-13025, Rhea 25731, ModelSEED rxn23326
MetaNetX MNXR117866
